GGT1: pathway-derived functional interactions
Reactome functional interaction network. Organism: Homo sapiens.

GGT1 inhibits (-) [inhibition] CYSLTR1, CYSLTR2.